GPATCH3: pathway-derived functional interactions
Reactome functional interaction network. Organism: Homo sapiens.

- GPATCH3 is acted on by [expression control] BRCA1, YY1.